Reaction: Phosphate + Purine nucleoside <-> alpha-D-Ribose 1-phosphate + Purine (SABIO-RK)
KEGG Reaction: R08368